Reaction: H2O + Cefprozil <-> Substituted beta-amino acid (SABIO-RK)
MetaNetX Reaction: MNXR129628

Stenotrophomonas maltophilia: beta-lactamase (EC 3.5.2.6).
  Cefprozil + H2O => Substituted beta-amino acid; rate law Michaelis-Menten; recombinant; pH 7, 25 °C; kcat 15 ± 1 s^-1, kcat/Km(Cefprozil) 1.5e+05 M^-1 s^-1, concentration(Cefprozil) 1e-05 to 0.001 M, Km(Cefprozil) 0.0001 ± 2e-05 M